Catabolic reactions catalyzed by the pca and qui gene products (arrows with filled arrowheads)
Transcriptional Organization of Genes for Protocatechuate and Quinate Degradation from Acinetobacter sp. Strain ADP1. Süreyya Dal, et al. Appl Environ Microbiol. 2005 Feb;71(2):1025-1034. PMC546756, F1

Catabolic reactions catalyzed by the pca and qui gene products (arrows with filled arrowheads). The biosynthetic reactions of the pathway leading to the formation of the aromatic amino acids are shown with arrows with empty arrowheads. QuiA, quinate/shikimate dehydrogenase; QuiB, dehydroquinate dehydratase; QuiC, dehydroshikimate dehydratase.
